Pathway: protoheme biosynthesis
Organism: Mycolicibacterium smegmatis (strain ATCC 700084 / mc(2)155) (Mycobacterium smegmatis)

Class: Porphyrin-containing compound metabolism

Member: Coproheme decarboxylase, gene chdC (MSMEG_2782), UniProt A0QW25, EC 1.3.98.5
  Fe-coproporphyrin III + 2 H2O2 + 2 H(+) => heme b + 2 CO2 + 4 H2O [RHEA:56516]
  Fe-coproporphyrin III + H2O2 + H(+) => harderoheme III + CO2 + 2 H2O [RHEA:57940]
  harderoheme III + H2O2 + H(+) => heme b + CO2 + 2 H2O [RHEA:57944]
  Cofactors: Fe-coproporphyrin III
  Function: Involved in coproporphyrin-dependent heme b biosynthesis. Catalyzes the decarboxylation of Fe-coproporphyrin III (coproheme) to heme b (protoheme IX), the last step of the pathway. The reaction occurs in a stepwise manner with a three-propionate intermediate.
  Evidence for the pathway: by sequence model
Member: Coproporphyrin III ferrochelatase, gene cpfC (MSMEG_3152), UniProt A0QX29, EC 4.99.1.9
  coproporphyrin III + Fe(2+) => Fe-coproporphyrin III + 2 H(+) [RHEA:49572]
  Location: Cytoplasm
  Function: Involved in coproporphyrin-dependent heme b biosynthesis. Catalyzes the insertion of ferrous iron into coproporphyrin III to form Fe-coproporphyrin III.
  Evidence for the pathway: by sequence model
